Text mining of the figure suggests these Homo sapiens genes: UGCG, ARSA, GALC, SMPD1, FA2H

Caption: Human inherited and mouse experimental defects in the glycosphingolipids synthesis pathway that cause myelin disorders. Solid line arrows depict direct link between two steps, dashed line arrow implies intermediate steps that are not shown. Dark gray ovals show positions of human diseases; light gray ovals show the position of mutated genes in experimental mouse models. ARSA, arylsulfatase A; ML, Metachromatic leukodystrophy; Cst, cerebroside sulfotransferase; GALC, galactosylceramidase; KD, Krabbe disease; Cgt, UDP-galactose:ceramide galactosyltransferase; Ugcg, UDP-glucose ceramide glucosyltransferase; SMPD1, sphingomyelin phosphodiesterase-1; NPD, Niemann-Pick disease type A; FA2H, fatty acid 2-hydroxylase; DLSP, Dysmyelinating leukodystrophy and spastic paraparesis with or without dystonia; Gal-Cer, galactocerebroside; Glc-Cer: glucocerebroside; 2-OH FA, 2-hydroxy fatty acids; FA, fatty acids.
Paper: Lipid metabolism in myelinating glial cells: lessons from human inherited disorders and mouse models. Roman Chrast, et al. J Lipid Res. 2011 Mar;52(3):419-434. PMC3035679, Fig. 4
Pathway figure: Human inherited and mouse experimental defects in the glycosphingolipids synthesis pathway that cause myelin disorders
